Calendoyl-Lipid (cpd37219) in ModelSEED biochemistry

formula C18H29OR, charge 0; SMILES *C(=O)CCCCCC/C=C/C=C/C=C\CCCCC

Synonyms: a (8E,10E,12Z)-octadecatrienoyl-containing glycerolipid; a [glycerolipid]-(8E,10E,12Z)-octadeca-8,10,12-trienoate; a [glycerolipid]-(8E,10E,12Z)-octadecatrienoate; a [glycerolipid]-calendate

MetaCyc Calendoyl-Lipid; ChEBI 88257

Formed in:
- O2 + Donor-H2 + Linoleoyl-groups <=> 2 H2O + Acceptor + Calendoyl-Lipid (rxn43065, EC 1.14.19.14)
- O2 + 2 H+ + Donor-H2 + Linoleoyl-groups <=> 2 H2O + Sulfur-Acceptors + Calendoyl-Lipid (rxn52285)